Regulation of TLR4 signalling by the ubiquitin-proteasome system
Deubiquitinases: Novel Therapeutic Targets in Immune Surveillance?. Gloria Lopez-Castejon, et al. Mediators Inflamm. 2016;2016:3481371. PMC5002299, Figure 1

Regulation of TLR4 signalling by the ubiquitin-proteasome system. In MyD88-dependent signalling, TRAF6 and cIAP1/2s mediate K48 polyubiquitination and consequent degradation of TRAF3 by the proteasome. TRAF6 synthesizes K63 poly-Ub chains, which act as a scaffold for TAK1 and IKK complexes, TAB2/3 and NEMO. This occurs with the help of LUBAC, which leads to the linear ubiquitination of NEMO required for the recruitment of the IKK complex (IKKα and IKKβ). As a result, TAK1 phosphorylates IKKβ, which in turn phosphorylates IκB and subsequently undergoes ubiquitination and proteasomal degradation. This event frees NF-κB (p50/p65) to translocate to the nucleus and initiate transcription. Several DUBs (in blue) remove ubiquitin chains from TRAF6, NEMO, or NF-κB, negatively regulating this signalling pathway. USP7 can also prevent NF-κB degradation hence positively regulating transcription. MyD88-independent signalling occurs through TRAM/TRIF. In this case K63 poly-Ub chains are added to TRAF3, which consequently recruits the TBK1/IKKε kinase complex. This phosphorylates IRF3 allowing nuclear translocation and initiation of transcription. The DUB MYSM1 can deubiquitinate TRAF3, controlling the extent of this signalling.

Possible Homo sapiens genes, matched automatically to the figure's text: TLR4, MAL, MYD88, TRAF3, TRAF6, USP4, USP10, USP20, USP18, TAB2, TAB3, CYLD, MYSM1, USP7, OTULIN, IRF3, USP15
